Curated chemical-gene interactions, Comparative Toxicogenomics Database
Organism: Rattus norvegicus

The compound results in decreased expression of mRNA:
- Hcrtr1, Hcrtr2 (PMID 17638707)
- Bcl2 (PMID 18829022)

The compound results in decreased expression of protein:
- Fshb, Lhb, Prl (PMID 17638707)

The compound results in increased expression of mRNA:
- Bax, Fas (PMID 17268770)

The compound results in increased expression of protein:
- Bax, Fas (PMID 17268770)

The compound results in increased activity of protein:
- Casp3, Casp9 (PMID 17268770)

Effects on cell and tissue processes:
- the compound inhibits the reaction [Cyclophosphamide results in increased apoptotic process], in Granulosa Cells (PMID 20417958)
- the compound results in decreased spermatogenesis, in Testis (PMID 17268770)

Compound: cetrorelix (MeSH C062876)
